# Swi5-dependent recombination DNA repair protein 1
KEGG ortholog K10992
Symbol: SFR1

Functional classification:
KEGG Orthology (KO) > Brite Hierarchies > Protein families: genetic information processing > DNA repair and recombination proteins
DNA repair and recombination proteins > Eukaryotic type > DSBR (double strand breaks repair) > HR (homologous recombination) > Other HR factors

Genes in model organisms:
Homo sapiens (human): SFR1
Mus musculus (house mouse): Sfr1
Saccharomyces cerevisiae (budding yeast): MEI5
Rattus norvegicus (rat): Sfr1
Danio rerio (zebrafish): sfr1
Schizosaccharomyces pombe (fission yeast): sfr1

References:
Akamatsu Y et al. Two different Swi5-containing protein complexes are involved in mating-type switching and recombination repair in fission yeast. Proc Natl Acad Sci U S A 100:15770-5 (2003) doi:10.1073/pnas.2632890100
